Organism: Leifsonia xyli subsp. xyli (strain CTCB07)

Sub-pathway: S-adenosyl-L-methionine from L-methionine
Step 1 of 1: S-adenosylmethionine synthase, gene metK (Lxx11150), UniProt Q6AF79, EC 2.5.1.6
  L-methionine + ATP + H2O = S-adenosyl-L-methionine + phosphate + diphosphate [RHEA:21080]
  Cofactors: Mg(2+), K(+)
  Location: Cytoplasm
  Function: Catalyzes the formation of S-adenosylmethionine (AdoMet) from methionine and ATP. The overall synthetic reaction is composed of two sequential steps, AdoMet formation and the subsequent tripolyphosphate hydrolysis which occurs prior to release of AdoMet from the enzyme.
  Evidence for the pathway: by sequence model

Pathway: S-adenosyl-L-methionine biosynthesis (amino-acid biosynthesis) in Leifsonia xyli subsp. xyli (strain CTCB07).
